Curated chemical-gene interactions, Comparative Toxicogenomics Database
Organism: organism not stated

The compound results in decreased activity of protein:
- ALOX15 (PMID 15574791)
- ALOX5 (PMID 19194550)

The compound binds to protein:
- AR (PMID 25349334)

Interactions in context:
- the compound inhibits the reaction [[TNF protein co-treated with Cycloheximide] results in increased activity of CASP3 protein] (PMID 15950244)
- the compound inhibits the reaction [[TNF protein co-treated with Cycloheximide] results in increased activity of CASP7 protein] (PMID 15950244)
- the compound inhibits the reaction [[TNF protein co-treated with Cycloheximide] results in increased activity of CASP8 protein] (PMID 15950244)

Effects on cell and tissue processes:
- the compound inhibits the reaction [[TNF protein co-treated with Cycloheximide] results in increased apoptotic process], in Fibroblasts, Cell Line (PMID 15950244)
- the compound results in increased apoptotic process (PMID 12375879)
- the compound results in increased cellular oxidant detoxification (PMID 9825118)
- [the compound results in increased cellular oxidant detoxification] which results in decreased abundance of Hypochlorous Acid (PMID 9825118)

Compound: Masoprocol (MeSH D009637)
